# Cytidine 3'-phospho-5'-diphosphoramidate
KEGG compound C22032
Also called: 3'-Phospho-cytidine-5'-diphosphoramidate

## Properties
  Formula: C9H17N4O13P3
  Exact mass: 482.0005
  Mol weight: 482.17

## Reactions
  ATP + Cytidine 5'-diphosphoramidate <=> ADP + Cytidine 3'-phospho-5'-diphosphoramidate (R12246, EC 2.7.1.224)

## Cross-references
  PubChem: 384585092
